xirp1 (ZFIN:ZDB-GENE-050221-2)
GO-CAM causal activity model. Organism: Danio rerio.

Annotated activities:
- xirp1 acts causally upstream of or within glial cell development [mutant phenotype: PMID 30924555]
- xirp1 acts causally upstream of or within retina development in camera-type eye [mutant phenotype: PMID 30924555]